3,4-dihydroxybenzoate biosynthesis in Aspergillus fischeri (strain ATCC 1020 / DSM 3700 / CBS 544.65 / FGSC A1164 / JCM 1740 / NRRL 181 / WB 181) (Neosartorya fischeri)

Class: Aromatic compound metabolism

Sub-pathway: 3,4-dihydroxybenzoate from 3-dehydroquinate
Step 1 of 2: Catabolic 3-dehydroquinase 1, gene qutE1, UniProt A1D2R0, EC 4.2.1.10
  3-dehydroquinate = 3-dehydroshikimate + H2O [RHEA:21096]
  Evidence for the pathway: by sequence model
Step 1 of 2: Catabolic 3-dehydroquinase 2, gene qutE2, UniProt A1D5T7, EC 4.2.1.10
  3-dehydroquinate = 3-dehydroshikimate + H2O [RHEA:21096]
  Function: Is involved in the catabolism of quinate. Allows the utilization of quinate as carbon source via the beta-ketoadipate pathway.
  Evidence for the pathway: by sequence model
